Reaction: CO2 (MNXM13) + 1-hexadecanoyl-2-(9Z,12Z-octadecadienoyl)-sn-glycero-3-phosphoethanolamine (MNXM32503) = H(+) (MNXM1) + 1-hexadecanoyl-2-(9Z,12Z-octadecadienoyl)-sn-glycero-3-phospho-L-serine (MNXM78611)
Mass and charge balanced.

The same reaction in each source database:
- ModelSEED: H+ + 1-16:0-2-18:2-phosphatidylserine = CO2 + 1-16:0-2-18:2-phosphatidylethanolamine

Names: phosphatidylserine decarboxylase; PHOSPHASERDECARB-RXN.c.metaexp.CPD-8284_CPD-8333; PS decarboxylase; phosphatidyl-L-serine carboxy-lyase; phosphatidyl-L-serine carboxy-lyase (phosphatidylethanolamine-forming); PHOSPHASERDECARB-RXN.m.metaexp.CPD-8284_CPD-8333
EC numbers: 4.1.1.65 (phosphatidylserine decarboxylase)
Source identifiers: ModelSEED rxn36961, ModelSEED rxn36984
MetaNetX MNXR182095
